Subunit: MERTK
Organism: Homo sapiens

Complexes listed under this subunit:
- MERTK x2 [PDB; PDB:4mha, PDB:2p0c, PDB:5td2, PDB:7aw4, PDB:7dxl, PDB:3tcp, PDB:4mh7, PDB:5u6c]